MNXR123503: cis,cis-delta5,17-3-oxo-C36:2-[acyl-carrier protein] synthase

Reaction: O-[S-(3Z,15Z-tetratriacontadienoylpantetheine)-4'-phosphoryl]-L-serine residue (MNXM11044) + H(+) (MNXM1) + a malonyl-[acp] (MNXM731939) = O-[S-3-oxo-(5Z,17Z-hexatriacontadienoylpantetheine)-4'-phosphoryl]-L-serine residue (MNXM11047) + CO2 (MNXM13) + a soluble [acyl-carrier protein] (MNXM740695)
Mass and charge balanced.
EC numbers: 2.3.1.294 (meromycolic acid 3-oxoacyl-(acyl carrier protein) synthase II)

The same reaction in each source database:
- MetaCyc RXN1G-202 (cis,cis-delta5,17-3-oxo-C36:2-[acyl-carrier protein] synthase): a cis,cis-delta3,15-C34:2-[acp] + a malonyl-[acp] + H+ => a cis,cis-delta5,17-3-oxo-C36:2-[acp] + a soluble [acyl-carrier protein] + CO2
